1,4-dihydroxy-2-naphthoate biosynthesis in Salmonella choleraesuis (strain SC-B67)

Class: Quinol/quinone metabolism

Sub-pathway: 1,4-dihydroxy-2-naphthoate from chorismate
Step 2 of 7: 2-succinyl-5-enolpyruvyl-6-hydroxy-3-cyclohexene-1-carboxylate synthase, gene menD (SCH_2309), UniProt Q57M47, EC 2.2.1.9
  isochorismate + 2-oxoglutarate + H(+) = 5-enolpyruvoyl-6-hydroxy-2-succinyl-cyclohex-3-ene-1-carboxylate + CO2 [RHEA:25593]
  Cofactors: Mg(2+), Mn(2+), thiamine diphosphate
  Evidence for the pathway: by sequence model
Step 3 of 7: 2-succinyl-6-hydroxy-2,4-cyclohexadiene-1-carboxylate synthase, gene menH (SCH_2308), UniProt Q57M48, EC 4.2.99.20
  5-enolpyruvoyl-6-hydroxy-2-succinyl-cyclohex-3-ene-1-carboxylate = (1R,6R)-6-hydroxy-2-succinyl-cyclohexa-2,4-diene-1-carboxylate + pyruvate [RHEA:25597]
  Evidence for the pathway: by sequence model
Step 4 of 7: o-succinylbenzoate synthase, gene menC (SCH_2306), UniProt Q57M50, EC 4.2.1.113
  (1R,6R)-6-hydroxy-2-succinyl-cyclohexa-2,4-diene-1-carboxylate = 2-succinylbenzoate + H2O [RHEA:10196]
  Cofactors: a divalent metal cation
  Evidence for the pathway: by sequence model
